Candidate Homo sapiens genes, from OCR of the figure and alias matching: ZAP70, SYK, CA1, MT-CO2

Caption: TREM-1 signaling pathway. Two isoforms of TREM-1 exist: the membrane-bound type (mTREM-1) and the soluble type (sTREM-1). mTREM-1 is located on the plasma membrane, and its extracellular immunoglobulin(Ig)-like domain is responsible for recognizing ligands such as pathogen-associated molecular patterns and danger-associated molecular patterns. After activation, the transmembrane (TM) domain transmits signals intracellularly by binding to the adapter molecule DAP12. Upon binding, tyrosine phosphorylation in immunoreceptor tyrosine-based activation motif (ITAM) that is mediated by Src-family kinases recruits the zeta-associated protein of 70 kDa (ZAP70) and spleen tyrosine kinase (SYK), thereby initiating a cascade of downstream signalization, including the activation of the phosphoinositide phospholipase C-gamma (PLCγ), phosphoinositide 3-kinases (PI3K), Janus kinase (JAK), and mitogen-activated protein kinases (MAPK) pathways. These pathways induce Ca2+ mobilization, actin cytoskeleton rearrangement, and activation of transcription factors, which are responsible for encoding the expression of inflammatory mediators. Metalloproteinases (MMPs) can cleave mTREM-1 into the soluble form, which competes with mTREM-1 for the same ligands and blocks mTREM-1 signaling. Decoy peptides that have been developed for the TREM-1 ligand-binding domain include LP17, LR12, and M3, while GF9 is an inhibitor that targets the transmembrane structural domains of TREM-1. All of these can block mTREM-1 and inhibit the activity of the inflammatory pathway. In addition to the inflammatory pathway, TREM-1 induces pyroptosis through the NLRP3/Caspase-1 signaling pathway and participates in oxidative stress through ROS release. The above pathways together contribute to neuronal damage
Paper: The role of triggering receptor expressed on myeloid cells-1 (TREM-1) in central nervous system diseases. Chunyan Zhang, et al. Mol Brain. 2022;15:84. PMC9588203, F1
Pathway figure: Triggering receptor expressed on myeloid cells-1 (TREM-1) in central nervous system diseases
